[histone H3]-dimethyl-L-lysine9 demethylase
KEGG ortholog K00478
Symbol: HR
EC: 1.14.11.65

[Diseases]
Atrichia with papular lesions (H00780)
Alopecia universalis (H01158)

[Functional classification]
KEGG Orthology (KO) > Brite Hierarchies > Protein families: genetic information processing > Chromosome and associated proteins
Enzymes > 1. Oxidoreductases > 1.14  Acting on paired donors, with incorporation or reduction of molecular oxygen > 1.14.11  With 2-oxoglutarate as one donor, and incorporation of one atom of oxygen into each donor > 1.14.11.65  [histone H3]-dimethyl-L-lysine9 demethylase
Chromosome and associated proteins > Eukaryotic type > Histone modification proteins > Histone demethylases

[Genes in model organisms]
Homo sapiens (human): HR
Mus musculus (house mouse): Hr
Rattus norvegicus (rat): Hr

[Cross-references]
GO: 0032454

[References]
Liu L et al. Hairless is a histone H3K9 demethylase. FASEB J 28:1534-42 (2014) doi:10.1096/fj.13-237677
